# Snijders Blok-Fisher syndrome
KEGG disease H02387
Category: Mental and behavioural disorder

Snijders Blok-Fisher syndrome (SNIBFIS)  is a neurodevelopmental disorder with a broad phenotypic spectrum that includes intellectual disability and/or developmental delay, speech and language problems, hypotonia, and autism spectrum disorder. It has been reported that de novo mutations in POU3F3 cause this disease. POU3F3 is a well-known transcription factor involved in the development of the central nervous system.

Genes
  POU3F3 (POU class 3 homeobox 3)

Classification
  Human diseases in ICD-11 classification > 06 Mental, behavioural or neurodevelopmental disorders > Neurodevelopmental disorders > 6A0Y  Other specified neurodevelopmental disorders

Cross-references
  ICD-11: 6A0Y
  OMIM: 618604

References
  Snijders Blok L et al. De Novo Variants Disturbing the Transactivation Capacity of POU3F3 Cause a Characteristic Neurodevelopmental Disorder. Am J Hum Genet 105:403-412 (2019) doi:10.1016/j.ajhg.2019.06.007
